Diclofenac Action Pathway
Source: PathBank, through Pathway Commons. Organism: Homo sapiens.
Genes (29): AKR1C3, ALOX12, ALOX12B, ALOX15, ALOX15B, ALOX5, CBR1, CYP2B6, CYP2C8, CYP2E1, CYP2J2, CYP2U1, CYP4A11, CYP4F2, CYP4F3, CYP4F8, EPHX2, GGT1, GPX1, LTA4H, LTC4S, PLA2G4B, PRXL2B, PTGDS, PTGES, PTGIS, PTGS1, PTGS2, TBXAS1
Small molecules (65): (5Z,11Z,14Z)-8,9-dihydroxyicosatrienoic acid; (5Z,8Z,11Z)-14,15-dihydroxyicosatrienoic acid; (5Z,8Z,14Z)-11,12-dihydroxyicosatrienoic acid; 1-myristoyl-sn-glycero-3-phosphocholine; 11,12,15-THETA; 11,12-EET; 11,14,15-trihydroxy-(5Z,8Z,12E)-icosatrienoic acid; 11-dehydro-thromboxane B2; 11-epi-prostaglandin F2alpha; 11H-14,15-EETA; 12(R)-HETE; 12(R)-HPETE; 12(S)-HETE; 12(S)-HPETE; 12-dehydro-leukotriene B4; 12-oxo-ETE; 13,14-dihydro-Delta(12)-prostaglandin J2; 14,15-EET; 15(S)-HETE; 15(S)-HPETE; 15-deoxy-Delta(12,14)-prostaglandin J2; 15H-11,12-EETA; 16(R)-HETE; 19(S)-HETE; 2,3-dinor-8-epi-prostaglandin F1alpha; 2,3-dinor-8-epi-prostaglandin F2alpha; 20-HETE; 20-hydroxy-20-oxoleukotriene B4; 20-hydroxy-leukotriene B4; 5(S)-HETE; 5,6-DHET; 5,6-EET; 5,6-Ep-15S-HETE; 5-HPETE; 5-oxo-ETE; 6-oxoprostaglandin E1; 6-oxoprostaglandin F1alpha; 8(S)-HETE; 8(S)-HPETE; 8,9-EET; 8beta-prostane; L-glutamic acid; Lecithin; PC(14:0/20:4(5Z,8Z,11Z,14Z)); arachidonic acid; dioxygen; glutathione; glutathione disulfide; leukotriene A4; leukotriene B4; leukotriene C4; leukotriene D4; prostaglandin A2; prostaglandin B2; prostaglandin C2; prostaglandin D2; prostaglandin E2; prostaglandin F2alpha; prostaglandin G2; prostaglandin H2; prostaglandin I2; prostaglandin J2; thromboxane A2; thromboxane B2; water
Pathway Commons derived these pairs by rule from the database's reactions. Any PMIDs belong to those reactions, and may not test the pair.

Binary relations derived from the pathway's reactions:
ALOX15 catalyses a step that precedes the step catalysed by GPX1 [PMID 1662607, 2217179, 2318885, 2377602, 2501828, 6816802 and 6 more].
ALOX5 catalyses a step that precedes the step catalysed by GPX1 [PMID 3006030, 3118366, 3164719, 6816802, 8428933, 10549853 and 3 more]; LTA4H [PMID 1897988, 2995393, 3006030, 3118366, 3164719, 6322165 and 13 more].
PLA2G4B catalyses a step that precedes the step catalysed by ALOX12, ALOX15, ALOX15B, ALOX5.
PTGDS catalyses a step that precedes the step catalysed by AKR1C3 [PMID 8093029].
PTGS1 catalyses a step that precedes the step catalysed by PTGES [PMID 1907252, 10922363, 11847219, 14511332]; PTGIS [PMID 1380156, 1907252, 2120373, 2491846, 4514999, 7947975 and 4 more]; PTGS2 [PMID 1380156, 4514999, 4521806, 4776443, 7947975, 9139685 and 9 more]; TBXAS1 [PMID 945611, 1380156, 1907252, 4514999, 7925341, 7947975 and 4 more].
PTGS2 catalyses a step that precedes the step catalysed by PTGES [PMID 1907252, 10922363, 11847219, 14511332, 16373578]; PTGIS [PMID 1380156, 1907252, 2120373, 2491846, 4514999, 7947975 and 5 more]; PTGS1 [PMID 1380156, 4514999, 4521806, 4776443, 7947975, 9139685]; TBXAS1 [PMID 945611, 1380156, 4514999, 7925341, 7947975, 9139685 and 4 more].
5-HPETE is consumed under control of ALOX5, GPX1.
Each of Lecithin, PC(14:0/20:4(5Z,8Z,11Z,14Z)), 1-myristoyl-sn-glycero-3-phosphocholine is consumed under control of PLA2G4B.
11,12-EET is consumed under control of EPHX2.
dioxygen is consumed under control of CYP2U1, CYP4A11, CYP4F8.
prostaglandin E2 is consumed under control of CBR1 [PMID 7005231, 18493841].
prostaglandin H2 is consumed under control of PRXL2B [PMID 18006499, 20950588]; PTGDS [PMID 20667974]; PTGES [PMID 10922363, 12835322, 18682561]; PTGIS [PMID 15115769, 17641676]; TBXAS1 [PMID 7925341, 11297515, 11465543, 18264100].
prostaglandin D2 is consumed under control of AKR1C3 [PMID 3862115, 15047184, 19010312, 19997560, 20036328].
15(S)-HPETE is consumed under control of CYP2C8; GPX1 [PMID 2501828].
leukotriene B4 is consumed under control of CYP4F2 [PMID 9539102, 9799565].
leukotriene A4 is consumed under control of LTA4H [PMID 2995393, 6490615]; LTC4S [PMID 7937884, 8052639].
arachidonic acid is consumed under control of ALOX12B [PMID 30258081]; ALOX12 [PMID 17027136]; ALOX15B, CYP2E1, CYP2J2, CYP2U1, CYP4F8, PLA2G4B; ALOX15 [PMID 8305483, 23872364]; ALOX5 [PMID 18295198, 18951527, 30258081]; CYP2B6, CYP2C8 [PMID 12675279]; CYP4A11, CYP4F3 [PMID 30259074]; PTGS1 [PMID 9266823, 10718109, 12538810, 12545150, 16141368, 20933508]; PTGS2 [PMID 8621535, 9266823, 10718109, 12538810, 18297109, 21857970 and 1 more].
glutathione is consumed under control of GPX1 [PMID 10833429, 10919671, 12398934, 12829378, 23152058, 25047527]; LTC4S.
leukotriene C4 is consumed under control of GGT1 [PMID 6122208, 21447318].
prostaglandin G2 is consumed under control of PTGS1, PTGS2 [PMID 1380156, 4514999, 7947975, 9139685].
Each of 11H-14,15-EETA, 15H-11,12-EETA is consumed under control of CYP2C8.
Each of 14,15-EET, 5,6-EET, 8,9-EET is consumed under control of EPHX2 [PMID 12468260, 15096040].
5-HPETE is used to produce 5(S)-HETE, glutathione disulfide, leukotriene A4.
Each of Lecithin, PC(14:0/20:4(5Z,8Z,11Z,14Z)) is used to produce 1-myristoyl-sn-glycero-3-phosphocholine, arachidonic acid.
11,12-EET is used to produce (5Z,8Z,14Z)-11,12-dihydroxyicosatrienoic acid.
dioxygen is used to produce 20-HETE, water.
prostaglandin E2 is used to produce prostaglandin F2alpha [PMID 7005231, 18493841]; prostaglandin A2 [PMID 2717650, 5903721].
prostaglandin I2 is used to produce 6-oxoprostaglandin F1alpha [PMID 15115769].
prostaglandin H2 is used to produce prostaglandin E2 [PMID 10922363, 12835322, 18682561]; prostaglandin I2 [PMID 15115769, 17641676]; prostaglandin F2alpha [PMID 10622721, 14979715, 16475787, 18006499, 20950588]; prostaglandin D2 [PMID 11672424, 12627223, 20667974]; thromboxane A2 [PMID 7925341, 11465543].
prostaglandin D2 is used to produce prostaglandin J2 [PMID 11907120]; 11-epi-prostaglandin F2alpha [PMID 3862115, 15047184].
12(S)-HPETE is used to produce 12(S)-HETE [PMID 6816802, 8428933, 11115402]; 12-oxo-ETE.
thromboxane A2 is used to produce thromboxane B2 [PMID 1059088, 11297515].
15(S)-HPETE is used to produce 15(S)-HETE [PMID 2501828]; 11H-14,15-EETA, 15H-11,12-EETA, 5,6-Ep-15S-HETE, glutathione disulfide.
20-hydroxy-leukotriene B4 is used to produce 20-hydroxy-20-oxoleukotriene B4.
leukotriene B4 is used to produce 20-hydroxy-leukotriene B4 [PMID 9539102, 9799565]; 12-dehydro-leukotriene B4 [PMID 8394361, 8576264, 9461497].
leukotriene A4 is used to produce leukotriene B4 [PMID 2995393, 6490615]; leukotriene C4 [PMID 7937884, 8052639].
arachidonic acid is used to produce 11,12-EET, 12(R)-HPETE, 12(S)-HPETE, 14,15-EET, 15(S)-HPETE, 16(R)-HETE, 19(S)-HETE, 20-HETE, 5,6-EET, 5-HPETE, 8(S)-HPETE, 8,9-EET, 8beta-prostane, Lecithin, PC(14:0/20:4(5Z,8Z,11Z,14Z)), prostaglandin G2, water.
glutathione is used to produce 15(S)-HETE, 5(S)-HETE, glutathione disulfide, leukotriene C4.
leukotriene C4 is used to produce L-glutamic acid; leukotriene D4 [PMID 6122208, 21447318].
prostaglandin J2 is used to produce 13,14-dihydro-Delta(12)-prostaglandin J2 [PMID 11907120].
prostaglandin C2 is used to produce prostaglandin B2 [PMID 234423, 11301410].
prostaglandin G2 is used to produce prostaglandin H2 [PMID 1380156, 4514999, 7947975, 9139685].
prostaglandin A2 is used to produce prostaglandin C2 [PMID 234423, 11301410].
13,14-dihydro-Delta(12)-prostaglandin J2 is used to produce 15-deoxy-Delta(12,14)-prostaglandin J2 [PMID 11907120].
6-oxoprostaglandin F1alpha is used to produce 6-oxoprostaglandin E1.
5(S)-HETE is used to produce 5-oxo-ETE [PMID 1326548].
thromboxane B2 is used to produce 11-dehydro-thromboxane B2 [PMID 3461463, 3823488, 8200461].
8beta-prostane is used to produce 2,3-dinor-8-epi-prostaglandin F1alpha, 2,3-dinor-8-epi-prostaglandin F2alpha.
11H-14,15-EETA is used to produce 11,14,15-trihydroxy-(5Z,8Z,12E)-icosatrienoic acid.
12(R)-HPETE is used to produce 12(R)-HETE [PMID 6816802, 8428933, 11115402].
14,15-EET is used to produce (5Z,8Z,11Z)-14,15-dihydroxyicosatrienoic acid [PMID 12468260, 15096040].
15H-11,12-EETA is used to produce 11,12,15-THETA.
5,6-EET is used to produce 5,6-DHET [PMID 12468260, 15096040].
8(S)-HPETE is used to produce 8(S)-HETE.
8,9-EET is used to produce (5Z,11Z,14Z)-8,9-dihydroxyicosatrienoic acid [PMID 12468260, 15096040].
5,6-Ep-15S-HETE is used to produce leukotriene A4.
1-myristoyl-sn-glycero-3-phosphocholine is used to produce Lecithin, PC(14:0/20:4(5Z,8Z,11Z,14Z)).
AKR1C3 controls production of 11-epi-prostaglandin F2alpha [PMID 3862115, 15047184].
ALOX12 controls production of 12(S)-HPETE [PMID 2217179, 2318885, 2377602, 8334154].
ALOX12B controls production of 12(R)-HPETE [PMID 9618483].
ALOX15 controls production of 15(S)-HPETE [PMID 1662607, 8334154, 11839751, 17662651, 18570379].
ALOX15B controls production of 8(S)-HPETE.
ALOX5 controls production of 5-HPETE; leukotriene A4 [PMID 3006030, 3118366, 3164719].
CBR1 controls production of prostaglandin F2alpha [PMID 7005231, 18493841].
CYP2B6 controls production of 11,12-EET [PMID 8651708]; 14,15-EET, 5,6-EET, 8,9-EET [PMID 8631948, 8651708, 8913342, 11451964].
CYP2C8 controls production of 11,12,15-THETA, 11,14,15-trihydroxy-(5Z,8Z,12E)-icosatrienoic acid, 11H-14,15-EETA, 15H-11,12-EETA, 16(R)-HETE.
Each of CYP2E1, CYP2J2 controls production of 19(S)-HETE.
CYP2U1 controls production of 19(S)-HETE, water; 20-HETE [PMID 9618440, 12432928, 14660610, 15258110, 15611369].
CYP4A11 controls production of water; 20-HETE [PMID 9618440, 12432928, 14660610, 15258110, 15611369, 30259074].
CYP4F2 controls production of 20-hydroxy-leukotriene B4 [PMID 9539102, 9799565].
CYP4F3 controls production of 20-HETE [PMID 30259074].
CYP4F8 controls production of 20-HETE, water.
EPHX2 controls production of (5Z,11Z,14Z)-8,9-dihydroxyicosatrienoic acid, (5Z,8Z,11Z)-14,15-dihydroxyicosatrienoic acid, (5Z,8Z,14Z)-11,12-dihydroxyicosatrienoic acid, 5,6-DHET [PMID 12468260, 15096040].
GGT1 controls production of L-glutamic acid; leukotriene D4 [PMID 6122208, 21447318].
GPX1 controls production of 15(S)-HETE [PMID 2501828]; glutathione disulfide; 5(S)-HETE [PMID 6816802, 8428933, 10549853, 11115402].
LTA4H controls production of leukotriene B4 [PMID 2827578, 2995393, 6490615, 17371808, 20840853].
LTC4S controls production of leukotriene C4 [PMID 7937884, 8052639, 10666225].
PLA2G4B controls production of 1-myristoyl-sn-glycero-3-phosphocholine, Lecithin, PC(14:0/20:4(5Z,8Z,11Z,14Z)), arachidonic acid.
PRXL2B controls production of prostaglandin F2alpha [PMID 18006499, 20950588].
PTGDS controls production of prostaglandin D2 [PMID 20667974].
PTGES controls production of prostaglandin E2 [PMID 10922363, 12835322, 17369862, 18682561, 19428335, 20042640].
PTGIS controls production of prostaglandin I2 [PMID 15115769, 17641676].
Each of PTGS1, PTGS2 controls production of prostaglandin H2 [PMID 1380156, 4514999, 7947975, 9139685]; prostaglandin G2 [PMID 4521806, 4776443].
TBXAS1 controls production of thromboxane A2 [PMID 7925341, 11465543].
Each of 5-HPETE, 15(S)-HPETE, leukotriene A4 reacts with glutathione.
dioxygen reacts with arachidonic acid.
arachidonic acid reacts with 1-myristoyl-sn-glycero-3-phosphocholine.